Scn11a mouse PMID:30557356
GO-CAM causal activity model. Organism: Mus musculus.

Activities:
1. activity of Scn11a [mutant phenotype: PMID 30557356]
   occurs in: dorsal root ganglion [PMID 30557356]
   part of: regulation of membrane potential [PMID 30557356]

2. activity of Scn11a [mutant phenotype: PMID 30557356]
   occurs in: dorsal root ganglion [PMID 30557356]
   part of: action potential initiation [PMID 30557356]

3. activity of Scn11a [mutant phenotype: PMID 30557356]
   occurs in: dorsal root ganglion [PMID 30557356]
   part of: response to pain [PMID 30557356]
Other statements:
- Scn11a
- action potential initiation
- dorsal root ganglion
- molecular_function
- response to pain

Gene products: Scn11a